RHEA:71271: thiamine(out) + H(+)(in) = thiamine(in) + H(+)(out)

Left side:
- thiamine [thiamine(1+)] (outside): CHEBI:18385; formula C12H17N4OS, charge 1; SMILES Cc1ncc(C[n+]2csc(CCO)c2C)c(N)n1
- H(+) [hydron] (inside): CHEBI:15378; formula H, charge 1; SMILES [H+]
Right side:
- thiamine [thiamine(1+)] (inside): CHEBI:18385; formula C12H17N4OS, charge 1; SMILES Cc1ncc(C[n+]2csc(CCO)c2C)c(N)n1
- H(+) [hydron] (outside): CHEBI:15378; formula H, charge 1; SMILES [H+]
Reaction SMILES (left to right): CC1=NC=C(C[N+]2=CSC(CCO)=C2C)C(N)=N1.[H+]>>CC1=NC=C(C[N+]2=CSC(CCO)=C2C)C(N)=N1.[H+]
Status: approved, transport across a membrane, chemically balanced.

Enzymes curated in Swiss-Prot (14 proteins, 7 organisms):
- Homo sapiens (Human): SLC19A2, Thiamine transporter 1 (O60779; experimental; PMID:10391222, PMID:10542220, PMID:33008889, PMID:35512554, PMID:35724964); SLC47A2, Multidrug and toxin extrusion protein 2 (Q86VL8; experimental; PMID:17509534); SLC47A1, Multidrug and toxin extrusion protein 1 (Q96FL8; experimental; PMID:17509534, PMID:24961373); SLC19A3, Thiamine transporter 2 (Q9BZV2; experimental; PMID:11731220, PMID:33008889, PMID:35512554, PMID:35724964)
- Mus musculus (Mouse): Slc47a1, Multidrug and toxin extrusion protein 1 (Q8K0H1; by similarity); Slc19a3, Thiamine transporter 2 (Q99PL8; experimental; PMID:22194418, PMID:35512554, PMID:35724964); Slc19a2, Thiamine transporter 1 (Q9EQN9; experimental; PMID:11481326, PMID:11592824, PMID:12393806, PMID:22194418, PMID:24961373, PMID:35724964)
- Macaca fascicularis (Crab-eating macaque) (Cynomolgus monkey): SLC19A3, Thiamine transporter 2 (Q4R877; by similarity)
- Oryctolagus cuniculus (Rabbit): SLC47A1, Multidrug and toxin extrusion protein 1 (A7KAU2; by similarity); SLC47A2, Multidrug and toxin extrusion protein 2 (A7KAU3; by similarity)
- Pongo abelii (Sumatran orangutan) (Pongo pygmaeus abelii): SLC47A2, Multidrug and toxin extrusion protein 2 (Q5R7E4; by similarity); SLC47A1, Multidrug and toxin extrusion protein 1 (Q5RFD2; by similarity)
- Rattus norvegicus (Rat): Slc47a1, Multidrug and toxin extrusion protein 1 (Q5I0E9; by similarity)
- Xenopus tropicalis (Western clawed frog) (Silurana tropicalis): slc47a1, Multidrug and toxin extrusion protein 1 (A4IIS8; by similarity)

Literature: PMID:10391222, PMID:11731220, PMID:10542220, PMID:19879271, PMID:9435271, PMID:17509534
